Extracellular Vesicles Tune the Immune System in Renal Disease: A Focus on Systemic Lupus Erythematosus, Antiphospholipid Syndrome, Thrombotic Microangiopathy and ANCA-Vasculitis
Extracellular Vesicles Tune the Immune System in Renal Disease: A Focus on Systemic Lupus Erythematosus, Antiphospholipid Syndrome, Thrombotic Microangiopathy and ANCA-Vasculitis. Martina Mazzariol, et al. Int J Mol Sci. 2021 Apr;22(8):4194. PMC8073859, F1

EV in physiological and pathological processes. (A) EV and coagulation: EV enriched in phosphatidylserine (PS) and tissue factor (TF) can promote the activation of the coagulation cascade as well as platelet aggregation. (B) EV and endothelial activation: EV can modulate vasodilatation and vasoconstriction by activating endothelial cells, releasing cytokines, reducing nitric oxide (NO) production and increasing reactive oxygen species (ROS) production. (C) EV and angiogenesis: EV can modulate angiogenesis by increasing ROS production, downregulating the VEGF pathway, modulating the migration and proliferation of endothelial cells and matrix degradation. This figure has been created using Servier Medical Art templates, which are licensed under a Creative Commons Attribution 3.0 Unported License; https://smart.servier.com (accessed on 28 March 2021).
